Class: enzyme

Ligands:
1. Approved drug: belinostat (inhibitor, inhibition, non-selective; pKi 8.8; human; PMID 20139990)
2. Approved drug: belinostat (inhibitor, inhibition, non-selective; pEC50 7.1; human; PMID 17868033)
3. Approved drug: bufexamac (inhibitor, inhibition; pKd 5.0; human; PMID 21258344)
4. Approved drug: givinostat (inhibitor, inhibition, non-selective; pKi 8.4; human; PMID 20139990)
5. Approved drug: givinostat (inhibitor, inhibition, non-selective; pEC50 7.6; human; PMID 17868033)
6. Approved drug: panobinostat (inhibitor, inhibition; pEC50 7.2; human; PMID 17868033)
7. Approved drug: romidepsin (inhibitor, inhibition; pKi 8.0; human; PMID 20139990)
8. Approved drug: vorinostat (inhibitor, inhibition; pKi 8.8; human; PMID 20139990)
9. ACY-738 (inhibitor, inhibition; pIC50 8.8; human; PMID 23954848)
10. BML-281 (inhibitor, inhibition, selective; pIC50 8.7; human; PMID 18642892)
11. CHR-3996 (inhibitor, inhibition; pIC50 5.7; human; PMID 21080647)
12. CUDC-101 (inhibitor, inhibition, non-selective; pIC50 8.3; human; PMID 20143778)
13. [this target] PROTAC 15 (inhibitor, binding; pIC50 8.8; human; PROTAC degrader)
14. J27644 (inhibitor, inhibition; pIC50 7.5; human; PMID 37463500)
15. KA1010 (inhibitor, inhibition, selective; pIC50 8.1; human; PMID 27222932)
16. KA2507 (inhibitor, inhibition, selective; pIC50 8.6; human; PMID 33947698)
17. NQN-1 (inhibitor, inhibition; pKi 5.9; human; PMID 22047054)
18. SS-208 (inhibitor, inhibition, selective; pIC50 7.9; human; PMID 31414801)
19. TYA-018 (inhibitor, inhibition; pEC50 6.9; human; PMID 35857625)
20. bavarostat (inhibitor, inhibition; pIC50 7.2; human; PMID 30118224)
21. citarinostat (inhibitor, inhibition, selective; pIC50 8.6; human; PMID 27926524)
22. compound 16 [PMID: 20947351] (inhibitor, inhibition, selective; pIC50 7.6; human; PMID 20947351)
23. compound 23f [Zhang et al., 2025] (inhibitor, inhibition; pIC50 7.3; human)
24. compound 25ap [PMID: 37796543] (inhibitor, inhibition; pIC50 9.6; human; PMID 37796543)
25. compound 30 [PMID: 37057760] (inhibitor, inhibition; pIC50 8.2; human; PMID 37057760)
26. compound 35m [PMID: 36073117] (inhibitor, inhibition; pIC50 7.7; human; PMID 36073117)
27. compound 7d [PMID: 19111466] (inhibitor, inhibition, selective; pIC50 7.4; human; PMID 19111466)
28. dacinostat (inhibitor, inhibition, non-selective; pKi 8.0; human; PMID 20139990)
29. droxinostat (inhibitor, inhibition, selective; pIC50 5.6; human; PMID 20053768)
30. fimepinostat (inhibitor, inhibition; pIC50 7.6; human; PMID 22693356)
31. inhibitor M9 [PMID: 38236416] (inhibitor, inhibition; pIC50 8.3; human; PMID 38236416)
32. marbostat-100 (inhibitor, inhibition, selective; pKi 9.1; human; PMID 29589441)
33. martinostat (inhibitor, inhibition; pIC50 8.4; human; PMID 25203558)
34. nexturastat A (inhibitor, inhibition; pIC50 9.3; human; PMID 32815366)
35. nexturastat A (inhibitor, inhibition, selective; pIC50 8.3; human; PMID 23009203)
36. quisinostat (inhibitor, inhibition; pIC50 7.1; human; PMID 19861438)
37. resminostat (inhibitor, inhibition, selective; pIC50 7.1; human; PMID 20201941)
38. ricolinostat (inhibitor, inhibition, selective; pIC50 8.3; human; PMID 22262760)
39. santacruzamate A (inhibitor, inhibition; pIC50 6.4; human; PMID 24164245)
40. scriptaid (inhibitor, inhibition; pKi 9.6; human; PMID 20139990)
41. suprastat (inhibitor, inhibition; pIC50 9.4; human; PMID 32815366)
42. trichostatin A (inhibitor, inhibition; pKi 9.0; human; PMID 20139990)
43. tubacin (inhibitor, inhibition; pIC50 8.4; human; PMID 12677000)
44. tubastatin A (inhibitor, inhibition, selective; pIC50 7.8; human)

Target: histone deacetylase 6
Family: Histone deacetylases (HDACs)
Genes: human HDAC6; mouse Hdac6; rat Hdac6